THR1 (SGD:S000001067)
GO-CAM causal activity model. Organism: Saccharomyces cerevisiae S288C.

Annotated activities:
- THR1 has homoserine kinase activity [PMID 2165904]
- THR1 acts in L-threonine biosynthetic process [PMID 17247984]
- THR1 acts in L-homoserine metabolic process [PMID 2165904]